Type: synthetic organic

Targets:
Janus kinase 2 [JAK2] (inhibitor, inhibition; pIC50 9.0; human; PMID 11934592)
Janus kinase 3 [JAK3] (inhibitor, inhibition; pIC50 8.3; human; PMID 11934592)
tyrosine kinase 2 [TYK2] (inhibitor, inhibition; pIC50 9.0; human; PMID 18077363)

Ligand: JAK inhibitor I